Tesaglitazar (JAN/USAN/INN)
KEGG drug D01274

Properties:
  Formula: C20H24O7S
  Exact mass: 408.1243
  Mol weight: 408.47

Efficacy:
  Antidiabetic

Targets:
  NR1C1 (PPARA)
  NR1C3 (PPARG)

Pathways of the targets:
  PPAR signaling pathway (hsa03320)
  Glucagon signaling pathway (hsa04922)

Class:
  Antidiabetic agent
  DG01685  Insulin sensitizer
  DG01795  PPAR gamma agonist
  DG01732  Non-thiazolidinedione type PPAR agonist

Classification:
  Drug groups > Antidiabetic agent > DG01685  Insulin sensitizer > DG01795  PPAR gamma agonist > DG01732  Non-thiazolidinedione type PPAR agonist
  Target-based classification of drugs > Nuclear receptors > Thyroid hormone like receptors > Peroxisome proliferator-activated receptor (PPAR) > NR1C1 (PPARA)
  Target-based classification of drugs > Nuclear receptors > Thyroid hormone like receptors > Peroxisome proliferator-activated receptor (PPAR) > NR1C3 (PPARG)

Comment:
  Treatment of type 2 diabetes and insulin resistance syndrome

Cross-references:
  CAS: 251565-85-2
  PubChem: 7848337
  PDB-CCD: AZ2[PDBj]
  LigandBox: D01274
